Samsn1 (MGI:MGI:1914992)
GO-CAM causal activity model. Organism: Mus musculus.

Annotated activities:
- Samsn1 has phosphotyrosine residue binding [sequence orthology: GO_REF:0000008]
Other statements:
- Samsn1 (located in cytoplasm) [sequence orthology: PMID 11536050]